MNXR136747: CHLREDRAFT_187700 hypothetical protein  [SP:A8I0K5_CHLRE]

Reaction: Citalopram aldehyde (MNXM3565) = Demethylcitalopram (MNXM5122)
Not balanced or not checked.
EC numbers: 1.4.3.4 (monoamine oxidase)

The same reaction in each source database:
- ModelSEED rxn11874 (CHLREDRAFT_187700 hypothetical protein  [SP:A8I0K5_CHLRE]; CHLREDRAFT_187700 hypothetical protein [SP:A8I0K5_CHLRE]; R_R08347_c): Demethylcitalopram = Citalopram aldehyde
